Long-term survival/differentiation in EGF stimulated cells and sequential MEK/ERK inhibitions allowing multiple divisions waves
The MAPK MEK1/2-ERK1/2 Pathway and Its Implication in Hepatocyte Cell Cycle Control. Jean-Philippe Guégan, et al. Int J Hepatol. 2012;2012:328372. PMC3485978, Scheme 2

Long-term survival/differentiation in EGF stimulated cells and sequential MEK/ERK inhibitions allowing multiple divisions waves. Hepatocytes are cultured in presence or absence (-GF) of EGF and after one week of culture, transient inhibitions of MEK/ERK by U0126 allow EGF-cultured hepatocytes to re-enter in new cell cycles.
